Transcriptomic and Widely Targeted Metabolomic Approach Identified Diverse Group of Bioactive Compounds, Antiradical Activities, and Their Associated Genes in Six Sugarcane Varieties
Transcriptomic and Widely Targeted Metabolomic Approach Identified Diverse Group of Bioactive Compounds, Antiradical Activities, and Their Associated Genes in Six Sugarcane Varieties. Muhammad Junaid Rao, et al. Antioxidants (Basel). 2022 Jul;11(7):1319. PMC9311902, F3

Comprehensive amino acid and organic acid biosynthesis pathway. The blue color compounds represent amino acids whereas the red color compounds represent organic acids that were identified by LC–MS/MS method in sugarcane rinds. All the colored compounds are identified in this study in sugarcane rind whereas the black colored compounds are shown only for describing the sequence and better understanding of metabolic pathway. Dotted lines indicate several enzymatic steps whereas plain lines indicate single steps. The light green, purple, and pink color signify the three major organic acid and amino acid biosynthesis pathways. KEGG plant metabolism (https://www.genome.jp/kegg/pathway.html#metabolism; accessed on 25 November 2021) was used to construct this pathway.
